MNXR133155: reaction in the MetaNetX namespace

Reaction: benzoate (MNXM217) + 2 Reduced 2,6-Dichlorophenolindophenol (MNXM3706) = benzaldehyde (MNXM371) + 2 2,6-dichloroindophenol (MNXM4271) + H2O (WATER)
Not balanced or not checked.
EC numbers: 1.2.3.1 (aldehyde oxidase); 1.2.99.7 (aldehyde dehydrogenase (FAD-independent))

The same reaction in each source database:
- SABIO-RK 7057: H2O + Benzaldehyde + 2 2,6-Dichloroindophenol = Benzoate + 2 Reduced 2,6-dichlorophenolindophenol
